Complex: PAR cell polarity complex, PARD6A-PRKCZ variant
Organism: Homo sapiens
Complex Portal accession: CPX-6197
Also called: apical polarity complex; PAR6-PAR3-aPKC complex

Conserved serine/threonine kinase complex that localises at tight junctions where it is required for the establishment of a cell polarity axis during the cell division cycle of epithelial cells.

Properties: Two PAR3 genes (PARD3A-B), three PAR6 (PARD6A,B,G) and two aPKC/PRKC (PRKCI and PRKCZ) genes have been identified in humans. Every PAR6 and PRKC can function as part of the PAR polarity complex, while PARD3B does not seem to interact with aPKC/PRKCs.

Gene Ontology: tight junction (GO:0070160); PAR polarity complex (GO:0120157); protein serine/threonine kinase activity (GO:0004674); establishment or maintenance of epithelial cell apical/basal polarity (GO:0045197)

Components:
1. PRKCZ (Protein kinase C zeta type, UniProt Q05513)
2. PARD3 (Partitioning defective 3 homolog, UniProt Q8TEW0)
3. PARD6A (Partitioning defective 6 homolog alpha, UniProt Q9NPB6)

EC: 2.7.11.13
Rhea reactions: RHEA:17989, RHEA:46608
Reactome: R-HSA-419976, R-HSA-419984
Evidence: biological system reconstruction evidence based on paralogy evidence used in manual assertion (ECO:0005546)
References: PMID 18005931